RAB6B
Type: protein
Organism: Homo sapiens
Identifier: Q9NRW1
Protein name: Ras-related protein Rab-6B

Curated causal relations that act on it:
1. KIF1C (Kinesin-like protein KIF1C) up-regulates the quantity of RAB6B by relocalization.
  Evidence (PMID 20360680; in vitro): Here, we identify Bicaudal-D-related protein 1 (BICDR-1) as an effector of the small GTPase Rab6 and key component of the molecular machinery that controls secretory vesicle transport in developing neurons. BICDR-1 interacts with kinesin motor Kif1C, the dynein/dynactin retrograde motor complex, regulates the pericentrosomal localization of Rab6-positive secretory vesicles and is required for neural development in zebrafish. In young neurons, BICDR-1 accumulates Rab6 secretory vesicles around the centrosome, restricts anterograde secretory transport and inhibits neuritogenesis. Later during development, BICDR-1 expression is strongly reduced, which permits anterograde secretory transport required for neurite outgrowth. These results indicate an important role for BICDR-1 as temporal regulator of secretory trafficking during the early phase of neuronal differentiation.